SERPING1: pathway-derived functional interactions
Reactome functional interaction network. Organism: Homo sapiens.

SERPING1 is functionally linked, without direction, to [same complex, shared input] C1QA, C1QB, C1QC, C1R, C1S, F12, IGHG1, IGHG2, IGHG3, IGHG4, IGHV, IGHV1-2, IGHV1-46, IGHV1-69, IGHV2-5, IGHV2-70, IGHV3-11, IGHV3-13, IGHV3-23, IGHV3-30, IGHV3-33, IGHV3-48, IGHV3-53, IGHV3-7, IGHV3-9, IGHV4-34, IGHV4-39, IGHV4-59, IGHV7-81, IGKC, IGKV1-12, IGKV1-16, IGKV1-17, IGKV1-33, IGKV1-39, IGKV1-5, IGKV1D-12, IGKV1D-16, IGKV2-29, IGKV2-30, IGKV2D-28, IGKV2D-30, IGKV2D-40, IGKV3-11, IGKV3-15, IGKV3-20, IGKV3D-20, IGKV4-1, IGKV5-2, IGLC1, IGLC2, IGLC3, IGLC6, IGLC7, IGLV, IGLV1-40, IGLV1-44, IGLV1-47, IGLV1-51, IGLV2-11, IGLV2-14, IGLV2-23, IGLV2-8, IGLV3-1, IGLV3-19, IGLV3-21, IGLV3-25, IGLV3-27, IGLV6-57, IGLV7-43, KLKB1, V1-11, V1-13, V1-16, V1-20, V1-3, V1-5, V1-7, V1-9, V2-11, V2-15, V2-17, V2-19, V2-8, V3-2, V3-3, V3-4, V4-1, V4-2, V4-6, V5-1, V5-4, V5-6.